Hsd17b7 (3-keto-steroid reductase/17-beta-hydroxysteroid dehydrogenase 7, O88736), Mus musculus
============================================================

Lipid metabolism enzyme curated in SwissLipids (SLP:000001215). Curated reactions: 5.

1. estrone + NADPH + H(+) => 17beta-estradiol + NADP(+) (RHEA:24618)
2. 17beta-hydroxy-5alpha-androstan-3-one + NADPH + H(+) => 5alpha-androstane-3beta,17beta-diol + NADP(+) (RHEA:16299)
3. 17beta-hydroxy-5alpha-androstan-3-one + NADPH + H(+) => 5alpha-androstane-3alpha,17beta-diol + NADP(+) (RHEA:42118)
4. zymosterone + NADPH + H+ => 5alpha-cholesta-8,24-dien-3beta-ol + NADP+ (RHEA:33460)
5. 3-dehydro-4-methylzymosterol + H+ + NADPH => NADP+ + 4alpha-methylzymosterol (RHEA:36380)